# atrochrysone 6-O-methyltransferase
EC 2.1.1.404
Also called: CoOMT1

Reactions in KEGG
- S-Adenosyl-L-methionine + (3R)-Atrochrysone <=> S-Adenosyl-L-homocysteine + (R)-Torosachrysone (R13614)

Orthologs
- atrochrysone 6-O-methyltransferase (OMT1, K28713)
